# SRD5A3 deficiency
KEGG variant 79644v1, Homo sapiens
Type: Loss of function
Gene: SRD5A3  steroid 5 alpha-reductase 3

[Variations]
- mutations; OmimVar: 611715

[Networks]
- N-Glycan biosynthesis (nt06015)

[Diseases]
- Congenital disorders of glycosylation type I (H00118)

[References]
- Cantagrel V et al. SRD5A3 is required for converting polyprenol to dolichol and is mutated in a congenital glycosylation disorder. Cell 142:203-17 (2010) doi:10.1016/j.cell.2010.06.001
